Caption: Red and green lines indicate the relative abundances of metabolites in Xuchang and Dali, respectively. The following metabolites are abbreviated: glucose-6-phosphate (G6P), 3-phosphoglycerate (3PGA), inositol-3-phosphate (Inositol 3P), glycerol-1-phosphate (Glycerol 1P), ribulose-5-phosphate (Ru5P), erythritol-4-phosphate (E4P), threitol-4-phosphate (T4P), phosphoenolpyruvic acid (PEP), tryptophan (Trp), phenylalanine (Phe), tyrosine (Tyr), chlorogenic acid (CGA), and 2-oxoglutaric acid (2-OG). Each value represents the mean ± SEM.
Paper: A metabolomics study delineating geographical location-associated primary metabolic changes in the leaves of growing tobacco plants by GC-MS and CE-MS. Yanni Zhao, et al. Sci Rep. 2015;5:16346. PMC4637841, F4
Pathway figure: A metabolomics study delineating geographical location-associated primary metabolic changes in the leaves of growing tobacco plants by GC-MS and CE-MS
